Relations of Homo sapiens LINC01350 in Comparative Toxicogenomics Database, through Pathway Commons

LINC01350 is affected by propofol [PMID 35238236].